Organism: Homo sapiens
Source: CORUM
Cell line: Sf9 cells
Purification: coimmunoprecipitation
Reference: PMID 25733868

Subunits (3):
- GNG3 (G protein subunit gamma 3): Guanine nucleotide-binding protein G(I)/G(S)/G(O) subunit gamma-3
- GNB2 (G protein subunit beta 2): Guanine nucleotide-binding protein G(I)/G(S)/G(T) subunit beta-2
- GNAI1 (G protein subunit alpha i1): Guanine nucleotide-binding protein G(i) subunit alpha-1

Complex: Heterotrimeric G protein complex (GNAI1, GNB2, GNG3)
Synonyms: GNAI1-GNB2-GNG3 complex; G protein alpha-beta-gamma trimer; G-protein alphai1-beta2-gamma3 complex
Functions: heterotrimeric G-protein complex; signal transduction; regulation of G protein-coupled receptor signaling pathway
